Novel Role of A2AR in the Maintenance of Intestinal Barrier Function of Enteric Glia from Hypoxia-Induced Injury by Combining with mGluR5
A Novel Role of A2AR in the Maintenance of Intestinal Barrier Function of Enteric Glia from Hypoxia-Induced Injury by Combining with mGluR5. Lihua Sun, et al. Front Pharmacol. 2021;12:633403. PMC8173626, F6

A proposed model for A2AR in the maintenance of intestinal barrier function. Under normoxic conditions, A2AR combines with D2R to maintain the normal physiological activities of EGCs through the PKA signaling pathway. Under hypoxic conditions, A2AR combines with mGluR5 to protect IEB function via the PKCα pathway in EGCs.
